Acot9, acyl-CoA thioesterase 9 (Mus musculus)
=============================================

Lipid-related gene in the LIPID MAPS Proteome Database (LMP006163). Gene ID 56360. UniProt Q9R0X4.

Synonyms: 0610041P13Rik; Acate2; C76421; MT-ACT48; U8; p48
Alternate names: acyl-coenzyme A thioesterase 9, mitochondrial; MTE-2; mt-ACT48.1; protein U8; acyl-CoA thioester hydrolase 9; mitochondrial acyl-CoA thioesterase; acyl coenzyme A thioester hydrolase 2; acyl-Coenzyme A thioesterase 2, mitochondrial; mitochondrial 48 kDa acyl-CoA thioester hydrolase 1
Map Location: X F3 X
EC Number: 3.1.2.-
Function: Acyl-CoA thioesterases are a group of enzymes that catalyze the hydrolysis of acyl-CoAs to the free fatty acid and coenzyme A (CoASH), providing the potential to regulate intracellular levels of acyl-CoAs, free fatty acids and CoASH. Active on long chain acyl-CoAs.
Similarity: Belongs to the acyl coenzyme A hydrolase family. {ECO:0000305}.
Subcellular Location: Mitochondrion {ECO:0000305 PubMed:10383425}.
Subunit: Interacts with NYAP1, NYAP2 and MYO16. {ECO:0000269 PubMed:21946561}.
BioCyc pathways: acyl-CoA hydrolysis
GO function: acetyl-CoA hydrolase activity (IDA); acyl-CoA hydrolase activity (IDA); carboxylic ester hydrolase activity (IEA)
GO process: acyl-CoA metabolic process (IDA)
GO component: mitochondrion (IDA)
Domains: HotDog domain